# BS-181
Type: synthetic organic

Targets:
cyclin dependent kinase 2 [CDK2] (inhibitor, inhibition; pIC50 6.1; human; PMID 19638587)
cyclin dependent kinase 7 [CDK7] (inhibitor, inhibition, selective; pIC50 7.7; human; PMID 19638587)